Depiction of the iron metabolism pathway where TF binds Fe3+ and the iron loaded TF binds to TFR1
The Potential of Phytochemicals to Overcome Multidrug Resistance in Metastatic Melanoma. Jacqueline Maphutha, et al. Chem Biodivers. 2025 Nov 21;23(1). PMC12761366, F10

Depiction of the iron metabolism pathway where TF binds Fe3+ and the iron loaded TF binds to TFR1. The TFR1 bound with TF is endocytosed and STEAP3 facilitates the conversion of Fe3+ to Fe2+ in the endosome. Fe2+ is transported into the cytosol by DMT1 forming a cytosolic labile iron pool. Fe2+ forms a complex with PCBP1/PCBP2 and is then transported to ferritin where Fe2+ is converted back to Fe3+ for storage. Ferritin can be degraded in the lysosome to form Fe2+ which is released in the cytosol and can be used for other cellular processes and transported out of the cell by ferroportin. DMT1, divalent metal transporter; Fe2+, ferrous iron; Fe3+, ferric iron; PCBP1/PCBP2, poly(rC)‐binding protein 1; STEAP3, six transmembrane epithelial antigens of the prostate 3; TF, transferrin; TFR1, transferrin receptor 1

Possible Homo sapiens genes, matched automatically to the figure's text: STEAP3, TF, PCBP1, PCBP2
